A biochemical reaction

[Equation]
Thiophene-2-carbonyl-CoA + Reduced acceptor + Oxygen <=> 5-Hydroxythiophene-2-carbonyl-CoA + Acceptor + H2O

[Compounds]
- H2O (C00001, H2O)
- Oxygen (C00007, O2)
- Acceptor (C00028)
- Reduced acceptor (C00030)
- Thiophene-2-carbonyl-CoA (C07347, C26H38N7O17P3S2)
- 5-Hydroxythiophene-2-carbonyl-CoA (C07348, C26H38N7O18P3S2)

[Substrate-product pairs]
- Thiophene-2-carbonyl-CoA / 5-Hydroxythiophene-2-carbonyl-CoA (RC02016)

Name of this reaction: thiophene-2-carbonyl-CoA,hydrogen-donor:oxygen oxidoreductase
KEGG reaction R05742

[Enzymes]
- thiophene-2-carbonyl-CoA monooxygenase (EC 1.14.99.35)

[Cross-references]
- RHEA: 18932
